# Adynerin
KEGG compound C08845
Also called: Adynerigenin 3-O-beta-D-diginoside

## Properties
Formula: C30H44O7
Exact mass: 516.3087
Mol weight: 516.66

## Classification
Phytochemical compounds > Terpenoids > Steroids > Cardanolide
Glycosides > O-glycosides > Cardiac glycosides

## Cross-references
CAS: 35109-93-4
PubChem: 11038
ChEBI: 2497
KNApSAcK: C00003600
NIKKAJI: J17.928K
